EC 1.1.1.40: malate dehydrogenase (oxaloacetate-decarboxylating) (NADP+) (BRENDA) (part 10 of 10)
Reaction: (S)-malate + NADP+ = pyruvate + CO2 + NADPH

Protein in Cenchrus purpureus: studied in [Coombs 1973]
Substrates and products in Cenchrus purpureus: (S)-malate + NADP+ -> pyruvate + CO2 + NADPH [Coombs 1973]
Metals and ions in Cenchrus purpureus: Mn2+ (required, Km: 0.008 mM) [Coombs 1973]
Inhibitors (-) in Cenchrus purpureus: pyruvate (competitive) [Coombs 1973]
KM in Cenchrus purpureus: 0.002 mM for NADP+ [Coombs 1973]; 0.04 mM for L-malate [Coombs 1973]
Source tissue in Cenchrus purpureus: leaf [Coombs 1973]
pH optimum in Cenchrus purpureus: 8 [Coombs 1973]
pH range in Cenchrus purpureus: 7-9 (pH 7.0: about 60% of maximal activity, pH 9.0: about 55% of maximal activity) [Coombs 1973]
Purification in Cenchrus purpureus: partial [Coombs 1973]

Protein in Kitasatospora aureofaciens: studied in [Jechova 1975]
Substrates and products in Kitasatospora aureofaciens: (S)-malate + NADP+ -> pyruvate + CO2 + NADPH [Jechova 1975]
Cofactors in Kitasatospora aureofaciens: NADP+ (cofactor) [Jechova 1975]
Metals and ions in Kitasatospora aureofaciens: Mg2+ (divalent cation required, Mn2+ is more effective than Mg2+) [Jechova 1975]; Mn2+ (divalent cation required, Mn2+ is more effective than Mg2+) [Jechova 1975]
KM in Kitasatospora aureofaciens: 0.046 mM for NADP+ [Jechova 1975]; 2.1 mM for L-malate [Jechova 1975]
Source tissue in Kitasatospora aureofaciens: mycelium [Jechova 1975]
pH optimum in Kitasatospora aureofaciens: 8.3 (with 0.1 mM L-malate) [Jechova 1975]; 8.8 (with 1 mM L-malate) [Jechova 1975]

Protein in Clarias gariepinus: studied in [Niedzwiecka 2013]
Natural substrates and products in Clarias gariepinus: (S)-malate + NADP+ <=> pyruvate + CO2 + NADPH [Niedzwiecka 2013]
Cofactors in Clarias gariepinus: NADP+ [Niedzwiecka 2013]; NADPH [Niedzwiecka 2013]
Metals and ions in Clarias gariepinus: Mn2+ (activates) [Niedzwiecka 2013]
Specific activity in Clarias gariepinus: 0.008 µmol/min/mg (purified native enzyme, pH 7.5, 25°C) [Niedzwiecka 2013]
Function in Clarias gariepinus: metabolism (fish spermatozoa contain a glycolytic pathway, tricarboxylic acid cycle and oxidative phosphorylation system, all of which are key pathways contributing to ATP synthesis, involving the enzyme) [Niedzwiecka 2013]
Source tissue in Clarias gariepinus: spermatozoon (two molecular forms of malic enzyme are present in catfish spermatozoa: an NAD-preferring malic enzyme with very high activity and an NADP-specific malic enzyme (EC 1.1.1.40) with much lower activity (ratio about 33:1)) [Niedzwiecka 2013]
pH optimum in Clarias gariepinus: 7.5 (assay at) [Niedzwiecka 2013]
Temperature optimum in Clarias gariepinus: 25 °C (assay at) [Niedzwiecka 2013]

Protein in Cyprinus carpio: studied in [Niedzwiecka 2013]
Natural substrates and products in Cyprinus carpio: (S)-malate + NADP+ <=> pyruvate + CO2 + NADPH [Niedzwiecka 2013]
Cofactors in Cyprinus carpio: NADP+ [Niedzwiecka 2013]; NADPH [Niedzwiecka 2013]
Metals and ions in Cyprinus carpio: Mn2+ (activates) [Niedzwiecka 2013]
Specific activity in Cyprinus carpio: 0.045 µmol/min/mg (purified native enzyme, pH 7.5, 25°C) [Niedzwiecka 2013]
Function in Cyprinus carpio: metabolism (fish spermatozoa contain a glycolytic pathway, tricarboxylic acid cycle and oxidative phosphorylation system, all of which are key pathways contributing to ATP synthesis, involving the enzyme) [Niedzwiecka 2013]
Source tissue in Cyprinus carpio: spermatozoon (two molecular forms of malic enzyme are present in carp spermatozoa: an NAD-preferring malic enzyme with very high activity and an NADP-specific malic enzyme (EC 1.1.1.40) with much lower activity (ratio about 33:1)) [Niedzwiecka 2013]
pH optimum in Cyprinus carpio: 7.5 (assay at) [Niedzwiecka 2013]
Temperature optimum in Cyprinus carpio: 25 °C (assay at) [Niedzwiecka 2013]

Protein in Salmo salar: studied in [Niedzwiecka 2013]
Natural substrates and products in Salmo salar: (S)-malate + NADP+ <=> pyruvate + CO2 + NADPH [Niedzwiecka 2013]
Cofactors in Salmo salar: NADP+ [Niedzwiecka 2013]; NADPH [Niedzwiecka 2013]
Metals and ions in Salmo salar: Mn2+ (activates) [Niedzwiecka 2013]
Specific activity in Salmo salar: 0.026 µmol/min/mg (purified native enzyme, pH 7.5, 25°C) [Niedzwiecka 2013]
Function in Salmo salar: metabolism (fish spermatozoa contain a glycolytic pathway, tricarboxylic acid cycle and oxidative phosphorylation system, all of which are key pathways contributing to ATP synthesis, involving the enzyme) [Niedzwiecka 2013]
Source tissue in Salmo salar: spermatozoon (two molecular forms of malic enzyme are present in salmon spermatozoa: an NAD-preferring malic enzyme with very high activity and an NADP-specific malic enzyme (EC 1.1.1.40) with much lower activity (ratio about 33:1)) [Niedzwiecka 2013]
pH optimum in Salmo salar: 7.5 (assay at) [Niedzwiecka 2013]
Temperature optimum in Salmo salar: 25 °C (assay at) [Niedzwiecka 2013]

Protein in Salmo trutta: studied in [Niedzwiecka 2013]
Natural substrates and products in Salmo trutta: (S)-malate + NADP+ <=> pyruvate + CO2 + NADPH [Niedzwiecka 2013]
Cofactors in Salmo trutta: NADP+ [Niedzwiecka 2013]; NADPH [Niedzwiecka 2013]
Metals and ions in Salmo trutta: Mn2+ (activates) [Niedzwiecka 2013]
Specific activity in Salmo trutta: 0.023 µmol/min/mg (purified native enzyme, pH 7.5, 25°C) [Niedzwiecka 2013]
Function in Salmo trutta: metabolism (fish spermatozoa contain a glycolytic pathway, tricarboxylic acid cycle and oxidative phosphorylation system, all of which are key pathways contributing to ATP synthesis, involving the enzyme) [Niedzwiecka 2013]
Source tissue in Salmo trutta: spermatozoon (two molecular forms of malic enzyme are present in salmon spermatozoa: an NAD-preferring malic enzyme with very high activity and an NADP-specific malic enzyme (EC 1.1.1.40) with much lower activity (ratio about 33:1)) [Niedzwiecka 2013]
pH optimum in Salmo trutta: 7.5 (assay at) [Niedzwiecka 2013]
Temperature optimum in Salmo trutta: 25 °C (assay at) [Niedzwiecka 2013]

Protein in Fragaria vesca: cultivar Mara des Bois [Blanch 2013]
Natural substrates and products in Fragaria vesca: (S)-malate + NADP+ -> pyruvate + CO2 + NADPH [Blanch 2013]
Cofactors in Fragaria vesca: NADP+ [Blanch 2013]
Function in Fragaria vesca: physiological function (enzyme activation in fruit exposed to 20% (v/v) CO2 provides NADPH for glutathione regeneration by glutathione reductase, thereby conferring protection against the cellular damage caused by low temperatures or excessive high CO2 levels) [Blanch 2013]
Expression in Fragaria vesca: up-regulated (there is an increase in enzyme activity in fruit exposed to 20% (v/v) CO2) [Blanch 2013]
Localisation in Fragaria vesca: cytosol [Blanch 2013]
Source tissue in Fragaria vesca: fruit [Blanch 2013]
Names used in Fragaria vesca: L-malate: NADP oxidoreductase (decarboxylating) [Blanch 2013]; NADP-malic enzyme [Blanch 2013]; NADP-ME [Blanch 2013]

Protein in Axonopus fissifolius / Echinochloa frumentacea / Panicum antidotale: studied in [Watson-Lazowski 2018]
Natural substrates and products in Axonopus fissifolius / Echinochloa frumentacea / Panicum antidotale: (S)-malate + NADP+ <=> pyruvate + CO2 + NADPH + H+ [Watson-Lazowski 2018]; pyruvate + CO2 + NADPH + H+ <=> (S)-malate + NADP+ [Watson-Lazowski 2018]
Cofactors in Axonopus fissifolius / Echinochloa frumentacea / Panicum antidotale: NADP+ [Watson-Lazowski 2018]; NADPH [Watson-Lazowski 2018]
Localisation in Axonopus fissifolius / Echinochloa frumentacea / Panicum antidotale: chloroplast [Watson-Lazowski 2018]
Source tissue in Axonopus fissifolius / Echinochloa frumentacea / Panicum antidotale: mesophyll [Watson-Lazowski 2018]
Names used in Axonopus fissifolius / Echinochloa frumentacea / Panicum antidotale: NADP-dependent malate dehydrogenase [Watson-Lazowski 2018]; NADP-malic enzyme [Watson-Lazowski 2018]; NADP-MDH [Watson-Lazowski 2018]

Protein in Cenchrus clandestinus: Hochst. ex Chiov. [Ghannoum 2005]; studied in [Cousins 2008]
Substrates and products in Cenchrus clandestinus: (S)-malate + NADP+ -> pyruvate + CO2 + NADPH [Cousins 2008]
Cofactors in Cenchrus clandestinus: NADP+ [Cousins 2008]
Source tissue in Cenchrus clandestinus: leaf [Cousins 2008]
Names used in Cenchrus clandestinus: NADP-malic enzyme [Ghannoum 2005]; NADP malic enzyme [Cousins 2008]; NADP-ME [Cousins 2008]

Protein in Pandalus borealis: studied in [Rouleau 1991]
Natural substrates and products in Pandalus borealis: (S)-malate + NADP+ -> pyruvate + CO2 + NADPH (major role of the enzyme is believed to be the supplier of NADPH for the reductive steps of lipogenesis) [Rouleau 1991]
Substrates and products in Pandalus borealis: pyruvate + CO2 + NADPH -> L-malate + NADP+ [Rouleau 1991]
Cofactors in Pandalus borealis: NADP+ [Rouleau 1991]
Source tissue in Pandalus borealis: muscle (abdominal muscle) [Rouleau 1991]
pH optimum in Pandalus borealis: 8 [Rouleau 1991]
pH range in Pandalus borealis: 7.5-9 (pH 7.5: about 50% of maximal activity, pH 9.0: about 85% of maximal activity) [Rouleau 1991]

Protein in Cenchrus ciliaris / Paspalum dilatatum: studied in [Ghannoum 2005, Cousins 2008]
Substrates and products in Cenchrus ciliaris / Paspalum dilatatum: (S)-malate + NADP+ -> pyruvate + CO2 + NADPH [Cousins 2008]
Cofactors in Cenchrus ciliaris / Paspalum dilatatum: NADP+ [Cousins 2008]
Source tissue in Cenchrus ciliaris / Paspalum dilatatum: leaf [Cousins 2008]
Names used in Cenchrus ciliaris / Paspalum dilatatum: NADP-malic enzyme [Ghannoum 2005]; NADP malic enzyme [Cousins 2008]; NADP-ME [Cousins 2008]

Protein in Paspalum notatum: studied in [Ghannoum 2005, Omoto 2009]
Localisation in Paspalum notatum: chloroplast (from bundle sheath cells or mesophyll cells. In all the C4 species, the chloroplasts of bundle sheath cells in control plants show a typical structure of NADP-ME type whose thylakoids are scarcely appressed and grana are rudimentary, while in bundle sheath cell chloroplasts in the salt-treated plants, almost no structural damage is observed, overview) [Omoto 2009]
Source tissue in Paspalum notatum: bundle sheath [Omoto 2009]; leaf [Omoto 2009]; mesophyll [Omoto 2009]
Names used in Paspalum notatum: NADP-malic enzyme [Ghannoum 2005, Omoto 2009]; NADP-ME [Omoto 2009]

Protein in Echinochloa esculenta / Eremochloa ophiuroides / Eriachne aristidea / Gomphrena globosa / Portulaca grandiflora: studied in [Omoto 2009]
Localisation in Echinochloa esculenta / Eremochloa ophiuroides / Eriachne aristidea / Gomphrena globosa / Portulaca grandiflora: chloroplast (from bundle sheath cells or mesophyll cells. In all the C4 species, the chloroplasts of bundle sheath cells in control plants show a typical structure of NADP-ME type whose thylakoids are scarcely appressed and grana are rudimentary, while in bundle sheath cell chloroplasts in the salt-treated plants, almost no structural damage is observed, overview) [Omoto 2009]
Source tissue in Echinochloa esculenta / Eremochloa ophiuroides / Eriachne aristidea / Gomphrena globosa / Portulaca grandiflora: bundle sheath [Omoto 2009]; leaf [Omoto 2009]; mesophyll [Omoto 2009]
Names used in Echinochloa esculenta / Eremochloa ophiuroides / Eriachne aristidea / Gomphrena globosa / Portulaca grandiflora: NADP-malic enzyme [Omoto 2009]; NADP-ME [Omoto 2009]

Protein in Phaeodactylum tricornutum: studied in [Xue 2016]
Natural substrates and products in Phaeodactylum tricornutum: (S)-malate + NADP+ -> pyruvate + CO2 + NADPH + H+ [Xue 2016]
Cofactors in Phaeodactylum tricornutum: NADP+ [Xue 2016]
Subunits in Phaeodactylum tricornutum: x * 60400, calculated from amino acid sequence [Xue 2016]
Molecular weight in Phaeodactylum tricornutum: 60400 Da (x * 60400, calculated from amino acid sequence) [Xue 2016]
Cloning in Phaeodactylum tricornutum: expressed in Chlorella pyrenoidosa [Xue 2016]
Names used in Phaeodactylum tricornutum: NADP-malic enzyme [Xue 2016]

Protein in Pisum sativum subsp. sativum: A0A336USX1 [Gautam 2017]
Natural substrates and products in Pisum sativum subsp. sativum: (S)-malate + NADP+ <=> pyruvate + CO2 + NADPH + H+ [Gautam 2017]; pyruvate + CO2 + NADPH + H+ <=> (S)-malate + NADP+ [Gautam 2017]
Function in Pisum sativum subsp. sativum: physiological function (the enzyme is associated with resistance against the root-knot nematode Meloidogyne javanica in field pea) [Gautam 2017]
Localisation in Pisum sativum subsp. sativum: cytosol [Gautam 2017]
Names used in Pisum sativum subsp. sativum: NADP-dependent malic enzyme [Gautam 2017]; NADP-ME [Gautam 2017]

Protein in Chrysopogon benthamianus / Themeda triandra: studied in [Cousins 2008]
Substrates and products in Chrysopogon benthamianus / Themeda triandra: (S)-malate + NADP+ -> pyruvate + CO2 + NADPH [Cousins 2008]
Cofactors in Chrysopogon benthamianus / Themeda triandra: NADP+ [Cousins 2008]
Source tissue in Chrysopogon benthamianus / Themeda triandra: leaf [Cousins 2008]
Names used in Chrysopogon benthamianus / Themeda triandra: NADP malic enzyme [Cousins 2008]; NADP-ME [Cousins 2008]

Protein in Drosophila melanogaster: studied in [Kim 2015]
Natural substrates and products in Drosophila melanogaster: (S)-malate + NADP+ -> pyruvate + CO2 + NADPH [Kim 2015]
Cofactors in Drosophila melanogaster: NADP+ [Kim 2015]
Function in Drosophila melanogaster: physiological function (malic enzyme overexpression during the larval period lengthenes the lifespan of Drosophila melanogaster. Metabolic changes mediated by the enzyme during development are related to the control of reactive oxygen species tolerance and the longevity of Drosophila) [Kim 2015]
Localisation in Drosophila melanogaster: cytoplasm [Kim 2015]
Source tissue in Drosophila melanogaster: larva [Kim 2015]

Protein in Trichomonas vaginalis TV 7-37: Q717I9 [Dolezal 2004]
Natural substrates and products in Trichomonas vaginalis TV 7-37: (S)-malate + NADP+ -> pyruvate + CO2 + NADPH (responsible for pyruvate and NADPH production) [Dolezal 2004]; enzyme belongs to the prokaryotic small subunit-type family of malic enzymes being achieved by a horizontal gene transfer from an eubacterium to the ancestor of Trichomonas vaginalis, enzyme occurs besides the eukaryotic large subunit-type enzyme in the organism [Dolezal 2004]
Substrates and products in Trichomonas vaginalis TV 7-37: (S)-malate + NADP+ -> pyruvate + CO2 + NADPH [Dolezal 2004]; enzyme does not decarboxylate oxaloacetate [Dolezal 2004]

Protein in Mucoromycotina sp.: studied in [Liang 2015]
Natural substrates and products in Mucoromycotina sp.: (S)-malate + NADP+ -> pyruvate + CO2 + NADPH [Liang 2015]
Cofactors in Mucoromycotina sp.: NADP+ [Liang 2015]
Localisation in Mucoromycotina sp.: cytosol [Liang 2015]
Names used in Mucoromycotina sp.: NADP+-ME [Liang 2015]

Protein in Microchloropsis salina: studied in [Jeon 2021]
Natural substrates and products in Microchloropsis salina: (S)-malate + NADP+ -> pyruvate + CO2 + NADPH + H+ [Jeon 2021]
Function in Microchloropsis salina: physiological function (enzyme overexpression can simultaneously improve the carbon concentration and reducing power in cells, thereby increasing the lipid and fatty acid methyl ester yields of Nannochloropsis salina) [Jeon 2021]
Names used in Microchloropsis salina: ME1 [Jeon 2021]; NADP-dependent malic enzyme [Jeon 2021]

Protein in Cavia porcellus: studied in [Nolte 1972]
Source tissue in Cavia porcellus: cardiac muscle [Nolte 1972]; liver (no activity) [Nolte 1972]; muscle (musculus rectus, musculus soleus) [Nolte 1972]

Protein in Trypanosoma brucei 427: studied in [Leroux 2011]
Natural substrates and products in Trypanosoma brucei 427: (S)-malate + NADP+ <=> pyruvate + CO2 + NADPH [Leroux 2011]; (S)-malate + NADP+ <=> pyruvate + NADPH + H+ + CO2 [Leroux 2011]
Substrates and products in Trypanosoma brucei 427: (S)-malate + NADP+ <=> pyruvate + NADPH + H+ + CO2 (oxaloacetate represents the intermediate resulting from dehydrogenation of malate during the first step of the catalytic cycle of MEs) [Leroux 2011]

Protein in Trypanosoma brucei stock 427: grown in male Wistar rats [Leroux 2011]
Natural substrates and products in Trypanosoma brucei stock 427: (S)-malate + NADP+ <=> pyruvate + CO2 + NADPH [Leroux 2011]; (S)-malate + NADP+ <=> pyruvate + NADPH + H+ + CO2 [Leroux 2011]
Substrates and products in Trypanosoma brucei stock 427: (S)-malate + NADP+ <=> pyruvate + NADPH + H+ + CO2 (oxaloacetate represents the intermediate resulting from dehydrogenation of malate during the first step of the catalytic cycle of MEs) [Leroux 2011]

Protein in Trypanosoma cruzi CL Brener: studied in [Leroux 2011]
Natural substrates and products in Trypanosoma cruzi CL Brener: (S)-malate + NADP+ <=> pyruvate + CO2 + NADPH [Leroux 2011]; (S)-malate + NADP+ -> pyruvate + NADPH + H+ + CO2 [Leroux 2011]
Substrates and products in Trypanosoma cruzi CL Brener: (S)-malate + NADP+ <=> pyruvate + NADPH + H+ + CO2 (oxaloacetate represents the intermediate resulting from dehydrogenation of malate during the first step of the catalytic cycle of MEs) [Leroux 2011]

Protein in Mortierella alpina ATCC 32222: studied in [Yang 2014]; mce2 (A6XP71) [Hao 2014]
Natural substrates and products in Mortierella alpina ATCC 32222: (S)-malate + NADP+ -> pyruvate + CO2 + NADPH [Yang 2014, Hao 2014]; (S)-malate + NADP+ <=> pyruvate + CO2 + NADPH [Hao 2014]

Protein in Azospirillum brasilense FP2: studied in [Huergo 2020]
Natural substrates and products in Azospirillum brasilense FP2: (S)-malate + NADP+ <=> pyruvate + CO2 + NADPH + H+ (the enzyme probably operates in the direction of pyruvate and NADPH production under physiological conditions) [Huergo 2020]
Substrates and products in Azospirillum brasilense FP2: (S)-malate + NADP+ <=> pyruvate + CO2 + NADPH + H+ [Huergo 2020]; pyruvate + CO2 + NADPH + H+ <=> (S)-malate + NADP+ (the reverse reaction is very slow) [Huergo 2020]

Protein in Rhodococcus fascians F7 / Rhodococcus opacus PD630: studied in [Hernandez 2019]
Natural substrates and products in Rhodococcus fascians F7 / Rhodococcus opacus PD630: (S)-malate + NADP+ <=> pyruvate + CO2 + NADPH + H+ [Hernandez 2019]; pyruvate + CO2 + NADPH + H+ <=> (S)-malate + NADP+ [Hernandez 2019]
Substrates and products in Rhodococcus fascians F7 / Rhodococcus opacus PD630: no activity with NAD+ [Hernandez 2019]

Protein in Bos taurus / Gadidae / salmon: studied in [Mounib 1974]
Substrates and products in Bos taurus / Gadidae / salmon: (S)-malate + NADP+ -> pyruvate + CO2 + NADPH [Mounib 1974]
Source tissue in Bos taurus / Gadidae / salmon: semen [Mounib 1974]

Protein in seagull: studied in [Nolte 1972]
Source tissue in seagull: cardiac muscle [Nolte 1972]; muscle (musculus pectoralis) [Nolte 1972]

Protein in Mucor circinelloides CBS 108.16: mce2 (A6XP72) [Li 2012]; mce2 (A6XP72) (at least six isoforms (I to VI) in strain CBS 108.16) [Liang 2015]
Natural substrates and products in Mucor circinelloides CBS 108.16: (S)-malate + NADP+ <=> pyruvate + CO2 + NADPH [Li 2012, Liang 2015]

Protein in Locusta migratoria: studied in [Nolte 1972]
Source tissue in Locusta migratoria: muscle (flight muscle) [Nolte 1972]

Protein in Aspergillus niger NRRL 2270: studied in [Jernejc 2002]
Natural substrates and products in Aspergillus niger NRRL 2270: the enzyme is a supplier of reducing power in form of reduced NADPH for lipid biosynthesis [Jernejc 2002]

Protein in Bothriochloa biloba / Bothriochloa bladhii / Bothriochloa pertusa / Cenchrus compressus / Dichanthium aristatum / Dichanthium sericeum / Digitaria brownii / Digitaria smutsi: studied in [Ghannoum 2005]
Names used in Bothriochloa biloba / Bothriochloa bladhii / Bothriochloa pertusa / Cenchrus compressus / Dichanthium aristatum / Dichanthium sericeum / Digitaria brownii / Digitaria smutsi: NADP-malic enzyme [Ghannoum 2005]

Protein in Cymbopogon ambiguus / Cymbopogon bombycinus: Spreng. [Ghannoum 2005]
Names used in Cymbopogon ambiguus / Cymbopogon bombycinus: NADP-malic enzyme [Ghannoum 2005]

Protein in Streptomyces coelicolor M145: SCO5261 (Q9F3K4) (gene Sco5261) [Rodriguez 2012]
Natural substrates and products in Streptomyces coelicolor M145: (S)-malate + NADP+ <=> pyruvate + CO2 + NADPH [Rodriguez 2012]

Protein in Triticum aestivum Jinmai 47: NADP-ME1 (B8PUQ5) (hexaploid wheat) [Fu 2011]
Natural substrates and products in Triticum aestivum Jinmai 47: (S)-malate + NADP+ -> pyruvate + CO2 + NADPH [Fu 2011]

Protein in Escherichia coli MG1655: maeB (P76558) (gene maeB) [Wang 2011]
Natural substrates and products in Escherichia coli MG1655: (S)-malate + NADP+ <=> pyruvate + CO2 + NADPH [Wang 2011]

Protein in Saccharolobus solfataricus MT-4 / DSM 5833: studied in [Guagliardi 1989]
Substrates and products in Saccharolobus solfataricus MT-4 / DSM 5833: (S)-malate + NADP+ -> pyruvate + CO2 + NADPH [Guagliardi 1989]

Protein in Mucor circinelloides R7B: studied in [Rodriguez-Frometa 2013]
Natural substrates and products in Mucor circinelloides R7B: (S)-malate + NADP+ -> pyruvate + CO2 + NADPH [Rodriguez-Frometa 2013]

Protein in Cunninghamella bainieri 2A1: studied in [Liang 2015]
Natural substrates and products in Cunninghamella bainieri 2A1: (S)-malate + NADP+ <=> pyruvate + CO2 + NADPH [Liang 2015]

Protein in Rhodotorula toruloides CBS 14: RHTO_03795 (M7WHN9) [Liang 2015]
Natural substrates and products in Rhodotorula toruloides CBS 14: (S)-malate + NADP+ <=> pyruvate + CO2 + NADPH [Liang 2015]

Protein in Aloe arborescens / Apium graveolens / Populus sp.: studied in [Drincovich 2001]

Protein in Bothriochloa biloba Kuntze / Bothriochloa bladhii Kuntze: studied in [Ghannoum 2005]

Protein in Cymbopogon ambiguus Spreng. / Cymbopogon bombycinus Spreng.: Spreng. [Ghannoum 2005]

References:
[Mounib 1974] Mounib, M.S. NAD- and NADP-malic enzymes in spermatozoa of mammals and fish (1974), FEBS Lett., 48, 79-84.
[Nolte 1972] Nolte, J.; Brdiczka, D.; Pette, D. Intracellular distribution of phosphoenolpyruvate carboxylase and (NADP) malate dehydrogenase in different muscle types (1972), Biochim. Biophys. Acta, 284, 497-507.
[Coombs 1973] Coombs, J.; Baldry, C.W.; Bucke, C. The C-4 pathway in Pennisetum purpureum (1973), Planta, 110, 109-120.
[Jechova 1975] Jechova, V.; Hostalek, Z.; Vanek, Z. Regulation of biosynthesis of secondary metabolites (1975), Folia Microbiol. (Praha), 20, 137-141.
[Drincovich 2001] Drincovich, M.F.; Casati, P.; Andreo, C.S. NADP-malic enzyme from plants: a ubiquitous enzyme involved in different metabolic pathways (2001), FEBS Lett., 490, 1-6.
[Rouleau 1991] Rouleau, C.; Pellerin-Massicotte, J.; Pelletier, E. Some properties of malic enzyme and glutamate dehydrogenase activities in the shrimp Pandalus borealis from the Saguenay Fjord (Quebec,Canada) (1991), Comp. Biochem. Physiol. B, 99, 903-909.
[Jernejc 2002] Jernejc, K.; Legisa, M. The influence of metal ions on malic enzyme activity and lipid synthesis in Aspergillus niger (2002), FEMS Microbiol. Lett., 217, 185-190.
[Dolezal 2004] Dolezal, P.; Vanacova, S.; Tachezy, J.; Hrdy, I. Malic enzymes of Trichomonas vaginalis: two enzyme families, two distinct origins (2004), Gene, 329, 81-92.
[Ghannoum 2005] Ghannoum, O.; Evans, J.R.; Chow, W.S.; Andrews, T.J.; Conroy, J.P.; von Caemmerer, S. Faster Rubisco is the key to superior nitrogen-use efficiency in NADP-malic enzyme relative to NAD-malic enzyme C4 grasses (2005), Plant Physiol., 137, 638-650.
[Cousins 2008] Cousins, A.B.; Badger, M.R.; von Caemmerer, S. C4 photosynthetic isotope exchange in NAD-ME- and NADP-ME-type grasses (2008), J. Exp. Bot., 59, 1695-1703.
[Leroux 2011] Leroux, A.; Maugeri, D.; Opperdoes, F.; Cazzulo, J.; Nowicki, C. Comparative studies on the biochemical properties of the malic enzymes from Trypanosoma cruzi and Trypanosoma brucei (2011), FEMS Microbiol. Lett., 314, 25-33.
[Omoto 2009] Omoto, E.; Kawasaki, M.; Taniguchi, M.; Miyake, H. Salinity induces granal development in bundle sheath chloroplasts of NADP-malic enzyme type C4 plants (2009), Plant Prod. Sci., 12, 199-207.
[Rodriguez 2012] Rodriguez, E.; Navone, L.; Casati, P.; Gramajo, H. Impact of malic enzymes on antibiotic and triacylglycerol production in Streptomyces coelicolor (2012), Appl. Environ. Microbiol., 78, 4571-4579.
[Li 2012] Li, Z.; Sun, H.; Mo, X.; Li, X.; Xu, B.; Tian, P. Overexpression of malic enzyme (ME) of Mucor circinelloides improved lipid accumulation in engineered Rhodotorula glutinis (2012), Appl. Microbiol. Biotechnol., 97, 4927-4936.
[Fu 2011] Fu, Z.; Zhang, Z.; Liu, Z.; Hu, X.; Xu, P. The effects of abiotic stresses on the NADP-dependent malic enzyme in the leaves of the hexaploid wheat (2011), Biol. Plant., 55, 196-200.
[Niedzwiecka 2013] Niedzwiecka, N.; Skorkowski, E.F. Purification and properties of malic enzyme from herring Clupea harengus spermatozoa (2013), Comp. Biochem. Physiol. B, 164, 216-220.
[Wang 2011] Wang, B.; Wang, P.; Zheng, E.; Chen, X.; Zhao, H.; Song, P.; Su, R.; Li, X.; Zhu, G. Biochemical properties and physiological roles of NADP-dependent malic enzyme in Escherichia coli (2011), J. Microbiol., 49, 797-802.
[Guagliardi 1989] Guagliardi, A.; Manco, G.; Rossi, M.; Bartolucci, S. Stability and activity of a thermostable malic enzyme in denaturants and water-miscible organic solvents (1989), Eur. J. Biochem., 183, 25-30.
[Yang 2014] Yang, J.; Hu, X.; Zhang, H.; Chen, H.; Kargbo, M.R.; Zhao, J.; Song, Y.; Chen, Y.Q.; Zhang, H.; Chen, W. Expression, purification, and characterization of NADP+-dependent malic enzyme from the oleaginous fungus Mortierella alpina (2014), Appl. Biochem. Biotechnol., 173, 1849-1857.
[Hao 2014] Hao, G.; Chen, H.; Wang, L.; Gu, Z.; Song, Y.; Zhang, H.; Chen, W.; Chen, Y.Q. Role of malic enzyme during fatty acid synthesis in the oleaginous fungus Mortierella alpina (2014), Appl. Environ. Microbiol., 80, 2672-2678.
[Rodriguez-Frometa 2013] Rodriguez-Frometa, R.; Gutierrez, A.; Torres-Martinez, S.; Garre, V. Malic enzyme activity is not the only bottleneck for lipid accumulation in the oleaginous fungus Mucor circinelloides (2013), Appl. Microbiol. Biotechnol., 97, 3063-3072.
[Kim 2015] Kim, G.H.; Lee, Y.E.; Lee, G.H.; Cho, Y.H.; Lee, Y.N.; Jang, Y.; Paik, D.; Park, J.J. Overexpression of malic enzyme in the larval stage extends Drosophila lifespan (2015), Biochem. Biophys. Res. Commun., 456, 676-682.
[Xue 2016] Xue, J.; Wang, L.; Zhang, L.; Balamurugan, S.; Li, D.; Zeng, H.; Yang, W.; Liu, J.; Li, H. The pivotal role of malic enzyme in enhancing oil accumulation in green microalga Chlorella pyrenoidosa (2016), Microb. Cell Fact., 15, 120.
[Blanch 2013] Blanch, M.; Rosales, R.; Goya, L.; Sanchez-Ballesta, M.; Escribano, M.; Merodio, C. NADP-malic enzyme and glutathione reductase contribute to glutathione regeneration in Fragaria vesca fruit treated with protective high CO2 concentrations (2013), Postharvest Biol. Technol., 86, 431-436.
[Liang 2015] Liang, Y.; Jiang, J. Characterization of malic enzyme and the regulation of its activity and metabolic engineering on lipid production (2015), RSC Adv., 5, 45558-45570.
[Jeon 2021] Jeon, S.; Koh, H.; Cho, J.; Kang, N.; Chang, Y. Enhancement of lipid production in Nannochloropsis salina by overexpression of endogenous NADP-dependent malic enzyme (2021), Algal Res., 54, 102218 .
[Huergo 2020] Huergo, L.F.; Araujo, G.A.T.; Santos, A.S.R.; Gerhardt, E.C.M.; Pedrosa, F.O.; Souza, E.M.; Forchhammer, K. The NADP-dependent malic enzyme MaeB is a central metabolic hub controlled by the acetyl-CoA to CoASH ratio (2020), Biochim. Biophys.Acta, 1868, 140462 .
[Gautam 2017] Gautam, N.; Marla, S.; Mirza, N.; Khan, Z.; Singh, B.; Wankhede, D.; Gawade, B. Evaluation of field pea accessions for root-knot nematode resistance and possible role of NADP dependent malic enzyme gene in host resistance (2017), Indian J. Genet. Plant Breed., 77, 556-563 .
[Hernandez 2019] Hernandez, M.A.; Alvarez, H.M. Increasing lipid production using an NADP+-dependent malic enzyme from Rhodococcus jostii (2019), Microbiology, 165, 4-14 .
[Watson-Lazowski 2018] Watson-Lazowski, A.; Papanicolaou, A.; Sharwood, R.; Ghannoum, O. Investigating the NAD-ME biochemical pathway within C4 grasses using transcript and amino acid variation in C4 photosynthetic genes (2018), Photosynth. Res., 138, 233-248 .